# STK16 (serine/threonine kinase 16)

Organism: Homo sapiens
Source: PhosphoSitePlus regulatory sites

Modified sites with a known effect (1):
- Y198 phosphorylation: AQRCTISyRAPELFS | domain Pkinase | function: intracellular localization; phosphorylation; enzymatic activity, induced | process: cell cycle regulation | note: decrease 4EBP1 phosphorylation by Y198 mutation | PMID 31574902

Protein type: EC 2.7.10.2; EC 2.7.11.1; KINASE; Kinase, protein; Protein kinase, Other; Protein kinase, Ser/Thr (non-receptor); Protein kinase, tyrosine (non-receptor)
UniProt: O75716
